Medium-chain specific acyl-CoA dehydrogenase, mitochondrial (ACADM, UniProt P11310)

Organism: Homo sapiens
EC: 1.3.8.7
Copies in the complex: 4

Reactions catalysed:
Hexanoyl-CoA + electron-transfer flavoprotein => (2E)-Hexenoyl-CoA + Reduced electron-transfer flavoprotein
Butyryl-CoA + electron-transfer flavoprotein <=> Crotonoyl-CoA + Reduced electron-transfer flavoprotein
Palmityl-CoA + electron-transfer flavoprotein => (2E)-Hexadecenoyl-CoA + Reduced electron-transfer flavoprotein
Tetradecanoyl-CoA  + electron-transfer flavoprotein => (2E)-Tetradecenoyl-CoA + Reduced electron-transfer flavoprotein
Lauroyl-CoA + electron-transfer flavoprotein => (2E)-Tetradecenoyl-CoA + Reduced electron-transfer flavoprotein
Decanoyl-CoA + electron-transfer flavoprotein => (2E)-Decenoyl-CoA + Reduced electron-transfer flavoprotein
Octanoyl-CoA + electron-transfer flavoprotein => (2E)-Octenoyl-CoA + Reduced electron-transfer flavoprotein

Function:
This enzyme is specific for acyl chain lengths of 4 to 16.